Organism: Mus musculus

Receptors in cell-cell communication lists:
- Adra1a (Alpha-1A adrenergic receptor): listed by NicheNet v1, Yuzwa 2016; predicted
- Bmpr1a (Bone morphogenetic protein receptor type-1A): listed by LIANA mouse consensus
- Bmpr1b (Bone morphogenetic protein receptor type-1B): listed by LIANA mouse consensus
- Bmpr2 (Bone morphogenetic protein receptor type-2): listed by LIANA mouse consensus

Ligand: Bmp1
Protein name: Bone morphogenetic protein 1